An enzyme

## Reaction
a 3-oxo-5beta-steroid + acceptor = a 3-oxo-Delta4-steroid + reduced acceptor

## Reactions in KEGG
Progesterone + NADPH + H+ <=> 5beta-Pregnane-3,20-dione + NADP+ (R02219)
5beta-Pregnane-3,20-dione + Acceptor <=> Progesterone + Reduced acceptor (R02215)
3-Oxo-5beta-steroid + Acceptor <=> 3-Oxo-Delta4-steroid + Reduced acceptor (R02642)

## Substrates
3-oxo-5beta-steroid; acceptor

## Products
3-oxo-Delta4-steroid; reduced acceptor

## Pathways
Steroid hormone biosynthesis (map00140)
Metabolic pathways (map01100)

This enzyme is 3-oxo-5beta-steroid 4-dehydrogenase.
EC 1.3.99.6
Class: Oxidoreductases > Acting on the CH-CH group of donors > With unknown physiological acceptors
Systematic name: 3-oxo-5beta-steroid:acceptor Delta4-oxidoreductase
Also called: 3-oxo-5beta-steroid:(acceptor) Delta4-oxidoreductase

## History
EC 1.3.99.6 created 1972

## References
Davidson SJ and Talalay P. Purification and mechanism of action of a steroid delta-4-5-beta-dehydrogenase. J Biol Chem 241:906-15 (1966) PMID:5907467
